A mathematical model (Mus musculus)

Compartments: compartment (size 1)

Species
- IkBa: symbol species_1; initial 0; UniProt Q9Z1E3 Nfkbia
- NFkBc: symbol species_2; initial 0; UniProt Q9WTK5 Nfkb2; UniProt P25799 Nfkb1; GO:0033256
- TNFR1: symbol species_3; initial 1; UniProt P25118 Tnfrsf1a
- TRADD: symbol species_4; initial 0; UniProt Q3U0V2 Tradd
- cIAP: symbol species_5; initial 0
- TRAF6: symbol species_6; initial 0; UniProt P70196 Traf6
- TRAF5: symbol species_7; initial 0; UniProt P70191 Traf5
- RIP1: symbol species_8; initial 0; UniProt Q60855 Ripk1
- TRAF2: symbol species_9; initial 0; UniProt P39429 Traf2
- TAK1complex: symbol species_10; initial 0; UniProt Q571K4 Tab3; UniProt Q62073 Map3k7; UniProt Q99K90 Tab2
- LUBAC: symbol species_11; initial 0; UniProt Q924T7 Rnf31; UniProt Q9WUB0 Rbck1; UniProt Q91WA6 Sharpin
- SHARPIN: symbol species_12; initial 0; UniProt Q91WA6 Sharpin
- MKK12: symbol species_13; initial 0; UniProt Q63932 Map2k2; UniProt P31938 Map2k1
- MKK47: symbol species_14; initial 0; UniProt Q8CE90 Map2k7; UniProt P47809 Map2k4
- MKK36: symbol species_15; initial 0; UniProt O09110 Map2k3; UniProt P70236 Map2k6
- ERKc: symbol species_16; initial 0; UniProt P63085 Mapk1; UniProt Q63844 Mapk3
- JNKc: symbol species_17; initial 0; UniProt Q9WTU6 Mapk9; UniProt Q91Y86 Mapk8
- p38c: symbol species_18; initial 0; UniProt P47811 Mapk14
- IKK: symbol species_19; initial 0; GO:0008385
- NFkBn: symbol species_20; initial 0; UniProt Q9WTK5 Nfkb2; UniProt P25799 Nfkb1; GO:0033256
- p38n: symbol species_21; initial 0; UniProt P47811 Mapk14
- JNKn: symbol species_22; initial 0; UniProt Q9WTU6 Mapk9; UniProt Q91Y86 Mapk8
- ERKn: symbol species_23; initial 0; UniProt P63085 Mapk1; UniProt Q63844 Mapk3
- AP1: symbol species_24; initial 0; InterPro IPR000837
- G1promoter: symbol species_25; initial 0
- G2promoter: symbol species_26; initial 0
- G3promoter: symbol species_27; initial 0
- G1pre1: symbol species_28; initial 0; CHEBI:139356
- G1mRNA: symbol species_29; initial 0; CHEBI:33699
- G2pre1: symbol species_30; initial 0; CHEBI:139356
- G2pre2: symbol species_31; initial 0; CHEBI:139356
- G2mRNA: symbol species_32; initial 0; CHEBI:33699
- G3pre1: symbol species_33; initial 0; CHEBI:139356
- G3pre2: symbol species_34; initial 0; CHEBI:139356
- G3pre3: symbol species_35; initial 0; CHEBI:139356
- G3mRNA: symbol species_36; initial 0; CHEBI:33699
- X1: symbol species_37; initial 0; CHEBI:64297
- X2: symbol species_38; initial 0; CHEBI:64297
- X3: symbol species_39; initial 0; CHEBI:64297
- X4: symbol species_40; initial 0; CHEBI:64297
- X5: symbol species_41; initial 0; CHEBI:64297
- X6: symbol species_42; initial 0; CHEBI:64297
- X7: symbol species_43; initial 0; CHEBI:64297
- X8: symbol species_44; initial 0; CHEBI:64297
- X9: symbol species_45; initial 0; CHEBI:64297
- X10: symbol species_46; initial 0; CHEBI:64297
- X11: symbol species_47; initial 0; CHEBI:64297
- X12: symbol species_48; initial 0; CHEBI:64297
- X13: symbol species_49; initial 0; CHEBI:64297
- X14: symbol species_50; initial 0; CHEBI:64297
- Y: symbol species_51; initial 0; NCIT:C17207

Reactions
1. TNFR1 -> TRADD: TNFR1 => TRADD
   rate = compartment_1 * k1 * species_3
   with k1 = 0.005
2. TRADD -> cIAP1/2: TRADD => cIAP
   rate = compartment_1 * k1 * species_4
   with k1 = 0.02
3. TRADD -> TRAF6: TRADD => TRAF6
   rate = compartment_1 * k1 * species_4
   with k1 = 0.02
4. cIAP1/2 -> TRAF5: cIAP => TRAF5
   rate = compartment_1 * k1 * species_5
   with k1 = 0.008
5. TRAF2 -> RIP1: TRAF2 => RIP1
   rate = compartment_1 * k1 * species_9
   with k1 = 0.001
6. TRAF5 -> RIP1: TRAF5 => RIP1
   rate = compartment_1 * k1 * species_7
   with k1 = 0.001
7. TRAF6 -> RIP1: TRAF6 => RIP1
   rate = compartment_1 * k1 * species_6
   with k1 = 0.0001
8. TRAF6 -> TAK1 complex: TRAF6 => TAK1complex
   rate = compartment_1 * k1 * species_6
   with k1 = 0.00013
9. RIP1 -> LUBAC: RIP1 => LUBAC
   rate = compartment_1 * k1 * species_8
   with k1 = 0.007
10. LUBAC -> TAK1 complex: LUBAC => TAK1complex
   rate = compartment_1 * k1 * species_11
   with k1 = 0.1
11. RIP1 -> SHARPIN: RIP1 => SHARPIN
   rate = compartment_1 * k1 * species_8
   with k1 = 0.007
12. SHARPIN -> IKK: SHARPIN => IKK
   rate = compartment_1 * k1 * species_12
   with k1 = 0.01
13. TAK1 complex -> IKK: TAK1complex => IKK
   rate = compartment_1 * k1 * species_10
   with k1 = 0.1
14. TAK1 complex -> MKK12: TAK1complex => MKK12
   rate = compartment_1 * k1 * species_10
   with k1 = 0.0015
15. TAK1 complex -> MKK47: TAK1complex => MKK47
   rate = compartment_1 * k1 * species_10
   with k1 = 0.01
16. TAK1 complex -> MKK36: TAK1complex => MKK36
   rate = compartment_1 * k1 * species_10
   with k1 = 0.01
17. MKK12 -> ERKc: MKK12 => ERKc
   rate = compartment_1 * k1 * species_13
   with k1 = 0.005
18. MKK47 -> JNK: MKK47 => JNKc
   rate = compartment_1 * k1 * species_14
   with k1 = 0.005
19. MKK36 -> p38: MKK36 => p38c
   rate = compartment_1 * k1 * species_15
   with k1 = 0.005
20. IKK  -> IKBa: IKK => IkBa
   rate = compartment_1 * k1 * species_19
   with k1 = 0.01
21. NFKBc -> NFKBn: NFkBc => NFkBn
   rate = compartment_1 * k1 * species_2
   with k1 = 0.017
22. p38 -> p38n: p38c => p38n
   rate = compartment_1 * k1 * species_18
   with k1 = 0.05
23. JNK -> JNKn: JNKc => JNKn
   rate = compartment_1 * k1 * species_17
   with k1 = 0.05
24. ERK -> ERKn: ERKc => ERKn
   rate = compartment_1 * k1 * species_16
   with k1 = 0.005
25. ERKn -> AP1: ERKn => AP1
   rate = compartment_1 * k1 * species_23
   with k1 = 0.01
26. JNKn -> AP1: JNKn => AP1
   rate = compartment_1 * k1 * species_22
   with k1 = 0.01
27. p38n -> AP1: p38n => AP1
   rate = compartment_1 * k1 * species_21
   with k1 = 0.01
28. AP1 -> G1 promoter: AP1 => G1promoter
   rate = compartment_1 * k1 * species_24
   with k1 = 0.1
29. AP1 -> G2 promoter: AP1 => G2promoter
   rate = compartment_1 * k1 * species_24
   with k1 = 0.011
30. AP1 -> G3 promoter: AP1 => G3promoter
   rate = compartment_1 * k1 * species_24
   with k1 = 0.005
31. G1 promoter -> G1 preRNA1: G1promoter => G1pre1
   rate = compartment_1 * k1 * species_25
   with k1 = 0.01
32. G1 preRNA1 -> G1 mRNA: G1pre1 => G1mRNA
   rate = compartment_1 * k1 * species_28
   with k1 = 0.05
33. G1 -> X1: G1mRNA => X1
   rate = compartment_1 * k1 * species_29
   with k1 = 1e-05
34. G2 promoter -> G2 preRNA1: G2promoter => G2pre1
   rate = compartment_1 * k1 * species_26
   with k1 = 0.002
35. G2 preRNA1 -> G2 preRNA2: G2pre1 => G2pre2
   rate = compartment_1 * k1 * species_30
   with k1 = 0.05
36. G2 preRNA2 -> G2 mRNA: G2pre2 => G2mRNA
   rate = compartment_1 * k1 * species_31
   with k1 = 0.05
37. G2 decay: G2mRNA => (nothing)
   rate = compartment_1 * k1 * species_32
   with k1 = 0.00012
38. G3 promoter -> G3 preRNA1: G3promoter => G3pre1
   rate = compartment_1 * k1 * species_27
   with k1 = 0.1
39. G3 preRNA1 -> G3 preRNA2: G3pre1 => G3pre2
   rate = compartment_1 * k1 * species_33
   with k1 = 0.0004
40. G3 preRNA2 -> G3 preRNA3: G3pre2 => G3pre3
   rate = compartment_1 * k1 * species_34
   with k1 = 0.001
41. G3 preRNA3 -> G3 mRNA: G3pre3 => G3mRNA
   rate = compartment_1 * k1 * species_35
   with k1 = 0.0002
42. G3 decay: G3mRNA => (nothing)
   rate = compartment_1 * k1 * species_36
   with k1 = 2e-05
43. NFKBn -> X1: NFkBn => X1
   rate = compartment_1 * k1 * species_20
   with k1 = 0.5
44. X1 -> X2: X1 => X2
   rate = compartment_1 * k1 * species_37
   with k1 = 0.002
45. X2 -> X3: X2 => X3
   rate = compartment_1 * k1 * species_38
   with k1 = 0.002
46. X3 -> X4: X3 => X4
   rate = compartment_1 * k1 * species_39
   with k1 = 0.002
47. X14 -> IKBa: X14 => IkBa
   rate = compartment_1 * k1 * species_50
   with k1 = 0.002
48. cIAP1/2 -> TRAF2: cIAP => TRAF2
   rate = compartment_1 * k1 * species_5
   with k1 = 0.01
49. IKBa -> NFKBc: IkBa => NFkBc
   rate = compartment_1 * k1 * species_1
   with k1 = 0.008
50. X4 -> X5: X4 => X5
   rate = compartment_1 * k1 * species_40
   with k1 = 0.002
51. X5 -> X6: X5 => X6
   rate = compartment_1 * k1 * species_41
   with k1 = 0.002
52. X6 -> X7: X6 => X7
   rate = compartment_1 * k1 * species_42
   with k1 = 0.002
53. X7 -> X8: X7 => X8
   rate = compartment_1 * k1 * species_43
   with k1 = 0.002
54. NFKBn -> G3 promoter: NFkBn => G3promoter
   rate = compartment_1 * k1 * species_20
   with k1 = 0.0001
55. NFKBn -> G2 promoter: NFkBn => G2promoter
   rate = compartment_1 * k1 * species_20
   with k1 = 0.004
56. X8 -> X9: X8 => X9
   rate = compartment_1 * k1 * species_44
   with k1 = 0.002
57. X9 -> X10: X9 => X10
   rate = compartment_1 * k1 * species_45
   with k1 = 0.002
58. NFKBn -> G1 promoter: NFkBn => G1promoter
   rate = compartment_1 * k1 * species_20
   with k1 = 0.005
59. G1 decay: G1mRNA => (nothing)
   rate = compartment_1 * k1 * species_29
   with k1 = 0.002
60. X10 -> 11: X10 => X11
   rate = compartment_1 * k1 * species_46
   with k1 = 0.002
61. X11 -> X12: X11 => X12
   rate = compartment_1 * k1 * species_47
   with k1 = 0.002
62. X12 -> X13: X12 => X13
   rate = compartment_1 * k1 * species_48
   with k1 = 0.002
63. X13 -> X14: X13 => X14
   rate = compartment_1 * k1 * species_49
   with k1 = 0.002
64. X14 -> Y: X14 => Y
   rate = compartment_1 * k1 * species_50
   with k1 = 1e-05
65. Y -> G3 promoter: Y => G3promoter
   rate = compartment_1 * k1 * species_51
   with k1 = 0.002

Parameters
parameter_1 (FB) = 0.002; parameter_2 (KO) = 0

This is Hayashi2013 - TNF-induced Signaling Dynamics  (Model A) (BioModels MODEL2502170001).

Organism: Mus musculus
Publication: PMID 24199619
Annotated as: KEGG nt06516, EFO:0004040

Hayashi2013 - TNF-induced Signaling Dynamics Model (Model A)
Tumor necrosis factor (TNF) plays a crucial role in inflammation and is associated with diseases such as rheumatoid arthritis and cancer. While TNF signaling pathways are well studied, targeted regulation of proinflammatory responses remains a challenge. In this study, Hayashi et al., (2013) developed a computational model to simulate TNF-induced activation of MAP kinase (p38), NF-κB, and proinflammatory gene expression in murine fibroblast cells. The model parameters were optimized to fit experimental data, ensuring accurate representation of TNF signaling dynamics. The simulations using in silico knockouts identified receptor-interacting protein 1 (RIP1) as a key regulator of TNF-driven proinflammatory responses. Experimental validation using Necrostatin-1, a RIP1 inhibitor, confirmed these predictions and demonstrated its potential as a therapeutic target for regulating proinflammatory mediators in TNF-driven diseases.
This model is described in the article:
Hayashi K, Piras V, Tabata S, Tomita M, Selvarajoo K. A systems biology approach to suppress TNF-induced proinflammatory gene expressions. Cell Commun Signal. 2013 Nov 7;11:84. doi: 10.1186/1478-811X-11-84. PMID: 24199619; PMCID: PMC3832246.
Abstract:
Background: Tumor necrosis factor (TNF) is a widely studied cytokine (ligand) that induces proinflammatory signaling and regulates myriad cellular processes. In major illnesses, such as rheumatoid arthritis and certain cancers, the expression of TNF is elevated. Despite much progress in the field, the targeted regulation of TNF response for therapeutic benefits remains suboptimal. Here, to effectively regulate the proinflammatory response induced by TNF, a systems biology approach was adopted.
Results: We developed a computational model to investigate the temporal activations of MAP kinase (p38), nuclear factor (NF)-κB, and the kinetics of 3 groups of genes, defined by early, intermediate and late phases, in murine embryonic fibroblast (MEF) and 3T3 cells. To identify a crucial target that suppresses, and not abolishes, proinflammatory genes, the model was tested in several in silico knock out (KO) conditions. Among the candidate molecules tested, in silico RIP1 KO effectively regulated all groups of proinflammatory genes (early, middle and late). To validate this result, we experimentally inhibited TNF signaling in MEF and 3T3 cells with RIP1 inhibitor, Necrostatin-1 (Nec-1), and investigated 10 genes (Il6, Nfkbia, Jun, Tnfaip3, Ccl7, Vcam1, Cxcl10, Mmp3, Mmp13, Enpp2) belonging to the 3 major groups of upregulated genes. As predicted by the model, all measured genes were significantly impaired.
Conclusions: Our results demonstrate that Nec-1 modulates TNF-induced proinflammatory response, and may potentially be used as a therapeutic target for inflammatory diseases such as rheumatoid arthritis and osteoarthritis.
Figure 2B, obtained from the simulation of TNFR1 Model A, is highlighted here.
This model was curated during the Hackathon hosted by BioMed X GmbH in 2024.